1-(2-cyano-3,12-dioxooleana-1,9-dien-28-oyl) imidazole
Mus musculus, Comparative Toxicogenomics Database, MeSH C472829

1-(2-cyano-3,12-dioxooleana-1,9-dien-28-oyl) imidazole results in increased expression of mRNA:
- Abcb11, Abcc2, Abcc3, Cyp27a1, Fgfr4, Nr5a2, Slc10a1, Slco1b2 (PMID 32738332)
- Gclc, Nqo1 (PMID 18617210)
- Hmox1 (PMID 19371629)
- Ppara (PMID 25689681)
- Prkn (PMID 21858193)

1-(2-cyano-3,12-dioxooleana-1,9-dien-28-oyl) imidazole results in decreased expression of mRNA:
- Abcg5, Abcg8, Npc1l1, Nr1h3, Slc10a2, Slc51b (PMID 32738332)
- Tnf (PMID 21858193)

1-(2-cyano-3,12-dioxooleana-1,9-dien-28-oyl) imidazole results in increased expression of protein:
- Gclc (PMID 35247504)
- Hmox1 (PMID 21361338)
- Nfe2l2 (PMID 19371629)

1-(2-cyano-3,12-dioxooleana-1,9-dien-28-oyl) imidazole results in increased activity of protein:
- Nfe2l2 (PMID 20605904)

1-(2-cyano-3,12-dioxooleana-1,9-dien-28-oyl) imidazole affects the expression of mRNA:
- Nr0b2 (PMID 32738332)

1-(2-cyano-3,12-dioxooleana-1,9-dien-28-oyl) imidazole results in decreased activity of protein:
- Stat5b (PMID 30114225)

Interactions in context:
- 1-(2-cyano-3,12-dioxooleana-1,9-dien-28-oyl) imidazole inhibits the reaction [Zinc Oxide analog results in increased expression of CXCL8 mRNA] (PMID 35247504)
- [NFE2L2 gene mutant form affects the susceptibility to 1-(2-cyano-3,12-dioxooleana-1,9-dien-28-oyl) imidazole] which results in decreased expression of CYP27A1 mRNA (PMID 32738332)
- 1-(2-cyano-3,12-dioxooleana-1,9-dien-28-oyl) imidazole promotes the reaction [Zinc Oxide analog results in increased expression of GCLC protein] (PMID 35247504)
- Acetaminophen promotes the reaction [1-(2-cyano-3,12-dioxooleana-1,9-dien-28-oyl) imidazole results in increased expression of GCLC mRNA] (PMID 19371629)
- NFE2L2 protein affects the reaction [1-(2-cyano-3,12-dioxooleana-1,9-dien-28-oyl) imidazole results in increased expression of GCLC mRNA] (PMID 19371629)
- NFE2L2 protein affects the reaction [[Acetaminophen co-treated with 1-(2-cyano-3,12-dioxooleana-1,9-dien-28-oyl) imidazole] results in increased expression of GCLC mRNA] (PMID 19371629)
- [Zinc Oxide analog co-treated with 1-(2-cyano-3,12-dioxooleana-1,9-dien-28-oyl) imidazole] results in increased expression of GCLC mRNA (PMID 35247504)
- [Zinc Oxide analog co-treated with 1-(2-cyano-3,12-dioxooleana-1,9-dien-28-oyl) imidazole] results in increased expression of GCLM protein (PMID 35247504)
- 1-(2-cyano-3,12-dioxooleana-1,9-dien-28-oyl) imidazole inhibits the reaction [Acetaminophen results in increased expression of HMOX1 mRNA] (PMID 19371629)
- NFE2L2 protein affects the reaction [1-(2-cyano-3,12-dioxooleana-1,9-dien-28-oyl) imidazole results in increased expression of HMOX1 mRNA] (PMID 19371629)
- 1-(2-cyano-3,12-dioxooleana-1,9-dien-28-oyl) imidazole inhibits the reaction [IFNG protein results in increased abundance of Nitric Oxide] (PMID 21361338)
- 1-(2-cyano-3,12-dioxooleana-1,9-dien-28-oyl) imidazole inhibits the reaction [IFNG protein results in increased expression of NOS2 protein] (PMID 21361338)
- 1-(2-cyano-3,12-dioxooleana-1,9-dien-28-oyl) imidazole inhibits the reaction [Zinc Oxide analog results in increased expression of IL6 mRNA] (PMID 35247504)
- 1-(2-cyano-3,12-dioxooleana-1,9-dien-28-oyl) imidazole inhibits the reaction [NFE2L2 gene mutant form results in increased expression of SLC10A1 mRNA] (PMID 32738332)
- 1-(2-cyano-3,12-dioxooleana-1,9-dien-28-oyl) imidazole inhibits the reaction [NFE2L2 gene mutant form results in increased expression of SLCO1A1 mRNA] (PMID 32738332)
- 1-(2-cyano-3,12-dioxooleana-1,9-dien-28-oyl) imidazole inhibits the reaction [NFE2L2 gene mutant form results in increased expression of SLCO1B2 mRNA] (PMID 32738332)
- [1-(2-cyano-3,12-dioxooleana-1,9-dien-28-oyl) imidazole results in increased activity of NFE2L2 protein] which results in decreased susceptibility to Cisplatin (PMID 20605904)
- NFE2L2 gene mutant form affects the susceptibility to 1-(2-cyano-3,12-dioxooleana-1,9-dien-28-oyl) imidazole (PMID 32738332)
- [NFE2L2 gene mutant form affects the susceptibility to 1-(2-cyano-3,12-dioxooleana-1,9-dien-28-oyl) imidazole] which results in decreased expression of SLC27A5 mRNA (PMID 32738332)
- NFE2L2 protein affects the reaction [1-(2-cyano-3,12-dioxooleana-1,9-dien-28-oyl) imidazole results in increased expression of NQO1 mRNA] (PMID 19371629)
- NFE2L2 protein affects the reaction [[Acetaminophen co-treated with 1-(2-cyano-3,12-dioxooleana-1,9-dien-28-oyl) imidazole] results in increased expression of NQO1 mRNA] (PMID 19371629)
- NFE2L2 protein affects the susceptibility to 1-(2-cyano-3,12-dioxooleana-1,9-dien-28-oyl) imidazole (PMID 18417483)
- Acetaminophen promotes the reaction [1-(2-cyano-3,12-dioxooleana-1,9-dien-28-oyl) imidazole results in increased expression of NQO1 mRNA] (PMID 19371629)
- [Zinc Oxide analog co-treated with 1-(2-cyano-3,12-dioxooleana-1,9-dien-28-oyl) imidazole] results in increased expression of NQO1 mRNA (PMID 35247504)
- [Zinc Oxide analog co-treated with 1-(2-cyano-3,12-dioxooleana-1,9-dien-28-oyl) imidazole] results in increased expression of NQO1 protein (PMID 35247504)
- 1-(2-cyano-3,12-dioxooleana-1,9-dien-28-oyl) imidazole inhibits the reaction [Zinc Oxide analog results in increased expression of TGFB1 mRNA] (PMID 35247504)

Effects on cell and tissue processes:
- 1-(2-cyano-3,12-dioxooleana-1,9-dien-28-oyl) imidazole results in increased acetaldehyde biosynthetic process, in Urine (PMID 35523338)
- [1-(2-cyano-3,12-dioxooleana-1,9-dien-28-oyl) imidazole results in increased acetaldehyde biosynthetic process] which results in increased abundance of Diethylnitrosamine metabolite, in Urine (PMID 35523338)
- 1-(2-cyano-3,12-dioxooleana-1,9-dien-28-oyl) imidazole results in increased body fluid secretion, in Bile (PMID 32738332)
- 1-(2-cyano-3,12-dioxooleana-1,9-dien-28-oyl) imidazole inhibits the reaction [NFE2L2 gene mutant form affects canalicular bile acid transport], in Liver (PMID 32738332)
- 1-(2-cyano-3,12-dioxooleana-1,9-dien-28-oyl) imidazole inhibits the reaction [[NFE2L2 gene mutant form affects canalicular bile acid transport] which results in decreased abundance of Lithocholic Acid], in Serum (PMID 32738332)
- 1-(2-cyano-3,12-dioxooleana-1,9-dien-28-oyl) imidazole inhibits the reaction [[NFE2L2 gene mutant form affects canalicular bile acid transport] which results in decreased abundance of Taurodeoxycholic Acid], in Serum (PMID 32738332)
- 1-(2-cyano-3,12-dioxooleana-1,9-dien-28-oyl) imidazole inhibits the reaction [[NFE2L2 gene mutant form affects canalicular bile acid transport] which results in decreased abundance of tauromuricholic acid], in Serum (PMID 32738332)
- 1-(2-cyano-3,12-dioxooleana-1,9-dien-28-oyl) imidazole inhibits the reaction [[NFE2L2 gene mutant form affects canalicular bile acid transport] which results in increased abundance of Taurochenodeoxycholic Acid], in Bile (PMID 32738332)
- 1-(2-cyano-3,12-dioxooleana-1,9-dien-28-oyl) imidazole results in increased canalicular bile acid transport, in Liver (PMID 32738332)
- [1-(2-cyano-3,12-dioxooleana-1,9-dien-28-oyl) imidazole results in increased canalicular bile acid transport] which results in decreased abundance of Bile Acids and Salts, in Liver (PMID 32738332)
- [1-(2-cyano-3,12-dioxooleana-1,9-dien-28-oyl) imidazole results in increased canalicular bile acid transport] which results in decreased abundance of Bile Acids and Salts metabolite, in Liver (PMID 32738332)
- [1-(2-cyano-3,12-dioxooleana-1,9-dien-28-oyl) imidazole results in increased canalicular bile acid transport] which results in decreased abundance of Chenodeoxycholic Acid, in Serum (PMID 32738332)
- [1-(2-cyano-3,12-dioxooleana-1,9-dien-28-oyl) imidazole results in increased canalicular bile acid transport] which results in decreased abundance of Lithocholic Acid, in Serum (PMID 32738332)
- [1-(2-cyano-3,12-dioxooleana-1,9-dien-28-oyl) imidazole results in increased canalicular bile acid transport] which results in decreased abundance of Taurocholic Acid, in Liver (PMID 32738332)
- [1-(2-cyano-3,12-dioxooleana-1,9-dien-28-oyl) imidazole results in increased canalicular bile acid transport] which results in decreased abundance of Taurodeoxycholic Acid, in Liver (PMID 32738332)
- [1-(2-cyano-3,12-dioxooleana-1,9-dien-28-oyl) imidazole results in increased canalicular bile acid transport] which results in decreased abundance of Taurodeoxycholic Acid, in Serum (PMID 32738332)
- [1-(2-cyano-3,12-dioxooleana-1,9-dien-28-oyl) imidazole results in increased canalicular bile acid transport] which results in decreased abundance of Taurolithocholic Acid, in Liver (PMID 32738332)
- [1-(2-cyano-3,12-dioxooleana-1,9-dien-28-oyl) imidazole results in increased canalicular bile acid transport] which results in decreased abundance of tauromuricholic acid, in Liver (PMID 32738332)
- [1-(2-cyano-3,12-dioxooleana-1,9-dien-28-oyl) imidazole results in increased canalicular bile acid transport] which results in decreased abundance of Ursodeoxycholic Acid, in Serum (PMID 32738332)
- [1-(2-cyano-3,12-dioxooleana-1,9-dien-28-oyl) imidazole results in increased canalicular bile acid transport] which results in decreased abundance of ursodoxicoltaurine, in Liver (PMID 32738332)
- [1-(2-cyano-3,12-dioxooleana-1,9-dien-28-oyl) imidazole results in increased canalicular bile acid transport] which results in decreased abundance of ursodoxicoltaurine, in Serum (PMID 32738332)
- [1-(2-cyano-3,12-dioxooleana-1,9-dien-28-oyl) imidazole results in increased canalicular bile acid transport] which results in increased abundance of Bile Acids and Salts, in Bile (PMID 32738332)
- [1-(2-cyano-3,12-dioxooleana-1,9-dien-28-oyl) imidazole results in increased canalicular bile acid transport] which results in increased abundance of Bile Acids and Salts metabolite, in Bile (PMID 32738332)
- [1-(2-cyano-3,12-dioxooleana-1,9-dien-28-oyl) imidazole results in increased canalicular bile acid transport] which results in increased abundance of Chenodeoxycholic Acid, in Bile (PMID 32738332)
- [1-(2-cyano-3,12-dioxooleana-1,9-dien-28-oyl) imidazole results in increased canalicular bile acid transport] which results in increased abundance of Chenodeoxycholic Acid, in Liver (PMID 32738332)
- [1-(2-cyano-3,12-dioxooleana-1,9-dien-28-oyl) imidazole results in increased canalicular bile acid transport] which results in increased abundance of Cholic Acid, in Liver (PMID 32738332)
- [1-(2-cyano-3,12-dioxooleana-1,9-dien-28-oyl) imidazole results in increased canalicular bile acid transport] which results in increased abundance of Deoxycholic Acid, in Bile (PMID 32738332)
- [1-(2-cyano-3,12-dioxooleana-1,9-dien-28-oyl) imidazole results in increased canalicular bile acid transport] which results in increased abundance of Deoxycholic Acid, in Liver (PMID 32738332)
- [1-(2-cyano-3,12-dioxooleana-1,9-dien-28-oyl) imidazole results in increased canalicular bile acid transport] which results in increased abundance of muricholic acid, in Bile (PMID 32738332)
- [1-(2-cyano-3,12-dioxooleana-1,9-dien-28-oyl) imidazole results in increased canalicular bile acid transport] which results in increased abundance of muricholic acid, in Liver (PMID 32738332)
- [1-(2-cyano-3,12-dioxooleana-1,9-dien-28-oyl) imidazole results in increased canalicular bile acid transport] which results in increased abundance of Taurocholic Acid, in Bile (PMID 32738332)
- [1-(2-cyano-3,12-dioxooleana-1,9-dien-28-oyl) imidazole results in increased canalicular bile acid transport] which results in increased abundance of tauromuricholic acid, in Bile (PMID 32738332)
- [NFE2L2 gene mutant form affects the susceptibility to 1-(2-cyano-3,12-dioxooleana-1,9-dien-28-oyl) imidazole] which affects canalicular bile acid transport, in Liver (PMID 32738332)
- [[NFE2L2 gene mutant form affects the susceptibility to 1-(2-cyano-3,12-dioxooleana-1,9-dien-28-oyl) imidazole] which affects canalicular bile acid transport] which results in increased abundance of Bile Acids and Salts, in Serum (PMID 32738332)
- [[NFE2L2 gene mutant form affects the susceptibility to 1-(2-cyano-3,12-dioxooleana-1,9-dien-28-oyl) imidazole] which affects canalicular bile acid transport] which results in increased abundance of Bile Acids and Salts metabolite, in Serum (PMID 32738332)
- [[NFE2L2 gene mutant form affects the susceptibility to 1-(2-cyano-3,12-dioxooleana-1,9-dien-28-oyl) imidazole] which affects canalicular bile acid transport] which results in increased abundance of Chenodeoxycholic Acid, in Serum (PMID 32738332)
- [[NFE2L2 gene mutant form affects the susceptibility to 1-(2-cyano-3,12-dioxooleana-1,9-dien-28-oyl) imidazole] which affects canalicular bile acid transport] which results in increased abundance of Cholic Acid, in Serum (PMID 32738332)
- [[NFE2L2 gene mutant form affects the susceptibility to 1-(2-cyano-3,12-dioxooleana-1,9-dien-28-oyl) imidazole] which affects canalicular bile acid transport] which results in increased abundance of Deoxycholic Acid, in Serum (PMID 32738332)
- [[NFE2L2 gene mutant form affects the susceptibility to 1-(2-cyano-3,12-dioxooleana-1,9-dien-28-oyl) imidazole] which affects canalicular bile acid transport] which results in increased abundance of muricholic acid, in Serum (PMID 32738332)
- [[NFE2L2 gene mutant form affects the susceptibility to 1-(2-cyano-3,12-dioxooleana-1,9-dien-28-oyl) imidazole] which affects canalicular bile acid transport] which results in increased abundance of Taurochenodeoxycholic Acid, in Serum (PMID 32738332)
- [[NFE2L2 gene mutant form affects the susceptibility to 1-(2-cyano-3,12-dioxooleana-1,9-dien-28-oyl) imidazole] which affects canalicular bile acid transport] which results in increased abundance of Taurocholic Acid, in Serum (PMID 32738332)
- [[NFE2L2 gene mutant form affects the susceptibility to 1-(2-cyano-3,12-dioxooleana-1,9-dien-28-oyl) imidazole] which affects canalicular bile acid transport] which results in increased abundance of tauromuricholic acid, in Serum (PMID 32738332)
- [[NFE2L2 gene mutant form affects the susceptibility to 1-(2-cyano-3,12-dioxooleana-1,9-dien-28-oyl) imidazole] which affects canalicular bile acid transport] which results in increased abundance of Ursodeoxycholic Acid, in Serum (PMID 32738332)
- [[NFE2L2 gene mutant form affects the susceptibility to 1-(2-cyano-3,12-dioxooleana-1,9-dien-28-oyl) imidazole] which affects canalicular bile acid transport] which results in increased abundance of ursodoxicoltaurine, in Serum (PMID 32738332)
- 1-(2-cyano-3,12-dioxooleana-1,9-dien-28-oyl) imidazole inhibits the reaction [Zinc Oxide analog results in increased positive regulation of cellular extravasation], in Lung, Macrophages (PMID 35247504)
- 1-(2-cyano-3,12-dioxooleana-1,9-dien-28-oyl) imidazole inhibits the reaction [Zinc Oxide analog results in increased positive regulation of inflammatory response], in Lung (PMID 35247504)
- 1-(2-cyano-3,12-dioxooleana-1,9-dien-28-oyl) imidazole inhibits the reaction [Zinc Oxide analog results in increased positive regulation of protein secretion], in Lung (PMID 35247504)
